A Computationally Efficient Electrophysiological Model of Human Ventricular Cells (CellML model, repository biosimulations/biosimulations-physiome)

Publication: PMID 12003840

This model contains partial differentials and as such can not currently be solved by existing CellML tools.
ValidateCellML detects numerous unit inconsistencies within this model but otherwise verifies it as valid CellML.
Mathematical modelling of cells began over 50 years ago with the work of Hodgkin and Huxley (for the CellML version of the model, see The Hodgkin-Huxley Squid Axon Model, 1952). The first model of cardiac tissue was developed by Noble in 1962 (see Noble Purkinje Fibre Model, 1962), and contained only four variables. During the following years, improvements in both experimental and computational methods lead to the development of successively more accurate models, for example the Luo-Rudy Ventricular Model II (dynamic), 1994, and the Noble Ventricular Cell Model, 1998. Recently, comprehensive models have been published which are cell type specific, for example: Nygren et al., 1998; and Courtemanche et al., 1998 have developed models of atrial cells, while others have produced models of the sinoatrial node: Demir et al., 1999; Zhang et al., 2000; and Boyett et al., 2001, or ventricular myocytes: Puglisi-Bers, 2001 and Pandit et al., 2001.
In 1998, Priebe and Beuckelmann published a model of a single human ventricular cell. This was based mainly on the Luo-Rudy II model for a guinea-pig ventricular myocyte, however, five currents (IKr , IKs , ICa , Ito and IK1 ) were based on experimental data obtained from human myocytes. The remaining currents from the original LR model were scaled to fit human cell data. Priebe and Beuckelmann used their model to compare the electrophysiological properties of healthy and failing ventricular myocytes. The model was accurate, but its complexity and large number of variables make it computationally inefficient. In addition, as a second-generation model, made up of ordinary differential equations describing the time dependence of membrane potential, gating variables and ion concentrations, the PB model was unstable.
Often it is not necessary to model the ionic currents of a cell with the accuracy and complexity inherent in the biophysically based models. With a view to investigating phenomena on a larger spatial and temporal scale, several ionic current models have been developed that do not seek to model subcellular processes but only to provide an action potential at a minimal computational cost. Such models include The FitzHugh-Nagumo Model, 1961. However, this approach does not reproduce the shape of action potential, which is important in electrocardiography studies. Neither does it allow the analysis of the effects of individual ionic currents on cardiac activation.
In 2002, Bernus et al. published a mathematical model of human ventricular cells, which was somewhere in between the complex PB and the simple FN models. Their new model was simpler, 4.9 times faster, and more stable than the original PB model on which it was based, yet it was sufficiently complex to retain the shape of the action potential at various frequencies, and also the restitution properties of the human ventricular tissue. This was achieved by reducing the original PB model to a six-variable model (see below). Major ionic currents were retained, but some single cell properties that do not have a large influence on the properties of the tissue were discarded. Model simulations were able to reproduce the properties of epicardial, endocardial and M cells by modifying selected ionic currents (this raw CellML model is specific to the epicardial cells). In addition, at the tissue level, Bernus et al. were able to simulate spiral wave behaviour in a 2-D sheet of human ventricular tissue. Simulation results were supported by their agreement with experimental data.
The complete original paper reference is cited below:
A computationally efficient electrophysiological model of human ventricular cells, O. Bernus, R. Wilders, C. W. Zemlin, H. Verschelde, and A. V. Panfilov, 2002, American Journal of Physiology , 282, H2296-H2308. PubMed ID: 12003840

Component membrane
  values: V = -90.2 millivolt, R = 8314 millijoule per mole kelvin, T = 310 kelvin, F = 96845 coulomb per mole, Cm = 153.4 picoF, x = 100 micrometre, y = 22 micrometre, rho_x = 180 ohm cm, rho_y = 180 ohm cm, S = 0.2 per micrometre
  d(V)/dtime = (-(i_Na + i_Ca + i_to + i_K + i_K1 + i_b_Na + i_b_Ca + i_NaCa + i_NaK) + (rho_x * S)^(-1) * V_x2 + (rho_y * S)^(-1) * V_y2) / Cm
  partialdiff(V) = V_x2
  partialdiff(V) = V_y2
Component sodium_current
  values: g_Na = 16 nanoS per picoF
  i_Na = g_Na * m^3 * v^2 * (V - E_Na)
  E_Na = R * T / F * ln(Na_e / Na_i)
Component sodium_current_m_gate
  d(m)/dtime = alpha_m * (1 - m) - beta_m * m
  alpha_m = 0.32 * (V + 47.13) / (1 - exp((-0.1) * (V + 47.13)))
  beta_m = 0.08 * exp((-V) / 11)
Component sodium_current_v_gate
  d(v)/dtime = (v_infinity - v) / tau_v
  v_infinity = 0.5 * (1 - tanh(7.74 + V * 0.12))
  tau_v = 0.25 + 2.24 * (1 - tanh(7.74 + V * 0.12)) / (1 - tanh(0.07 * (V + 92.4)))
Component calcium_current
  values: g_Ca = 0.064 nanoS per picoF
  i_Ca = g_Ca * d_infinity * f * f_Ca * (V - E_Ca)
  E_Ca = R * T / (2 * F) * ln(Ca_e / Ca_i)
Component calcium_current_d_gate
  d_infinity = alpha_d / (alpha_d + beta_d)
  alpha_d = 14.98 * exp((-0.5) * ((V - 22.36) / 16.68)^2) / (16.68 * sqrt(2 * pi))
  beta_d = 0.1471 - 5.3 * exp((-0.5) * ((V - 6.27) / 14.93)^2) / (14.93 * sqrt(2 * pi))
Component calcium_current_f_gate
  d(f)/dtime = alpha_f * (1 - f) - beta_f * f
  alpha_f = 0.00687 / (1 + exp((-(6.1546 - V)) / 6.12))
  beta_f = (0.069 * exp((-11) * (V + 9.825)) + 0.011) / (1 + exp((-0.278) * (V + 9.825))) + 0.000575
Component calcium_current_f_Ca_gate
  f_Ca = 1 / (1 + Ca_i / 0.0006)
Component transient_outward_current
  values: g_to = 0.4 nanoS per picoF
  i_to = g_to * r_infinity * to * (V - E_to)
  E_to = R * T / F * ln((0.043 * Na_e + K_e) / (0.043 * Na_i + K_i))
Component transient_outward_current_r_gate
  r_infinity = alpha_r / (alpha_r + beta_r)
  alpha_r = 0.5266 * exp((-0.0166) * (V - 42.2912)) / (1 + exp((-0.0943) * (V - 42.2912)))
  beta_r = (5.186e-05 * V + 0.5149 * exp((-0.1344) * (V - 5.0027))) / (1 + exp((-0.1348) * (V - 5.186e-05)))
Component transient_outward_current_to_gate
  values: V_shift = 0 millivolt, p = 1
  d(to)/dtime = alpha_to * (1 - to) - beta_to * to
  alpha_to = (5.612e-05 * V + 0.0721 * exp((-0.173) * (V + 34.2531))) / (1 + exp((-0.1732) * (V + 34.2531)))
  beta_to = (0.0001215 * V + 0.0767 * exp(1.66e-09 * (V + 34.0235))) / (1 + exp((-0.1604) * (V + 34.0235)))
  tau_to = 1 / (p * alpha_to * V + p * beta_to * V)
  to_infinity = alpha_to * (V - V_shift) / (alpha_to * (V - V_shift) + beta_to * (V - V_shift))
Component delayed_rectifier_potassium_current
  values: g_K = 0.019 nanoS per picoF
  i_K = g_K * X^2 * (V - E_K)
  E_K = R * T / F * ln(K_e / K_i)
Component delayed_rectifier_potassium_current_X_gate
  d(X)/dtime = (X_infinity - X) / tau_X
  X_infinity = 0.988 / (1 + exp(-0.861 - V * 0.062))
  tau_X = 240 * exp((-(25.5 + V)^2) / 156) + 182 * (1 + tanh(0.154 + 0.0116 * V)) + tau_X_a
  tau_X_a = 40 * (1 - tanh(160 + 2 * V))
Component inward_rectifier_potassium_current
  values: g_K1 = 3.9 nanoS per picoF
  i_K1 = g_K1 * K1_infinity * (V - E_K)
Component inward_rectifier_potassium_current_K1_gate
  K1_infinity = alpha_K1 / (alpha_K1 + beta_K1)
  alpha_K1 = 0.1 / (1 + exp(0.06 * (V - (E_K + 200))))
  beta_K1 = (3 * exp(0.0002 * (V + 100 + -E_K)) + exp(0.1 * (V - (10 + E_K)))) / (1 + exp((-0.5) * (V - E_K)))
Component calcium_background_current
  values: g_b_Ca = 0.00085 nanoS per picoF
  i_b_Ca = g_b_Ca * (V - E_Ca)
Component sodium_background_current
  values: g_b_Na = 0.001 nanoS per picoF
  i_b_Na = g_b_Na * (V - E_Na)
Component sodium_potassium_pump
  values: g_NaK = 1.3 nanoS per picoF
  i_NaK = g_NaK * f_NaK * f_NaK_a
  f_NaK = 1 / (1 + 0.1245 * exp((-0.0037) * V) + 0.0365 * sigma * exp((-0.037) * V))
  f_NaK_a = 1 / (1 + (10 / Na_i)^1.5) * K_e / (K_e + 1.5)
  sigma = 0.1428 * (exp(Na_e / 67.3) - 1)
Component sodium_calcium_pump
  values: g_NaCa = 1000 nanoS per picoF
  i_NaCa = g_NaCa * f_NaCa
  f_NaCa = (87.5^3 + Na_e^3)^(-1) * (1.38 + Ca_e)^(-1) * (1 + 0.1 * exp((-0.024) * V))^(-1) * (Na_i^3 * Ca_e * exp(0.013 * V) - Na_e^3 * Ca_i * exp((-0.024) * V))
Component ionic_concentrations
  values: Na_i = 10 millimolar, Na_e = 138 millimolar, Ca_i = 0.0004 millimolar, Ca_e = 2 millimolar, K_i = 140 millimolar, K_e = 4 millimolar